Curated chemical-gene interactions, Comparative Toxicogenomics Database
Organism: Gallus gallus

Interactions in context:
- the compound binds to and results in increased activity of HRH3 protein (PMID 12065605)

Compound: alpha-methylhistamine (MeSH C069357)
